Pathway: pyridoxal 5'-phosphate salvage
Organism: Pseudomonas putida (strain ATCC 47054 / DSM 6125 / CFBP 8728 / NCIMB 11950 / KT2440)

Class: Cofactor metabolism

Sub-pathway: pyridoxal 5'-phosphate from pyridoxal
Step 1 of 1: Pyridoxal kinase PdxY, gene pdxY (PP_5357), UniProt Q88C26, EC 2.7.1.35
  pyridoxal + ATP = pyridoxal 5'-phosphate + ADP + H(+) [RHEA:10224]
  Cofactors: Mg(2+)
  Function: Pyridoxal kinase involved in the salvage pathway of pyridoxal 5'-phosphate (PLP). Catalyzes the phosphorylation of pyridoxal to PLP.
  Evidence for the pathway: by sequence model

Sub-pathway: pyridoxal 5'-phosphate from pyridoxamine 5'-phosphate
Step 1 of 1: Pyridoxine/pyridoxamine 5'-phosphate oxidase, gene pdxH (PP_1129), UniProt Q88NS5, EC 1.4.3.5
  pyridoxamine 5'-phosphate + O2 + H2O = pyridoxal 5'-phosphate + H2O2 + NH4(+) [RHEA:15817]
  pyridoxine 5'-phosphate + O2 = pyridoxal 5'-phosphate + H2O2 [RHEA:15149]
  Cofactors: FMN
  Evidence for the pathway: by sequence model

Sub-pathway: pyridoxal 5'-phosphate from pyridoxine 5'-phosphate
Step 1 of 1: Pyridoxine/pyridoxamine 5'-phosphate oxidase, gene pdxH (PP_1129), UniProt Q88NS5, EC 1.4.3.5
  pyridoxamine 5'-phosphate + O2 + H2O = pyridoxal 5'-phosphate + H2O2 + NH4(+) [RHEA:15817]
  pyridoxine 5'-phosphate + O2 = pyridoxal 5'-phosphate + H2O2 [RHEA:15149]
  Cofactors: FMN
  Function: Catalyzes the oxidation of either pyridoxine 5'-phosphate (PNP) or pyridoxamine 5'-phosphate (PMP) into pyridoxal 5'-phosphate (PLP).
  Evidence for the pathway: by sequence model
